Automatic matches of the figure's words to Homo sapiens gene names (unchecked): IK, TRAF2, STAT3, CDC37

Caption: Proposed schematic diagram of celastrol forming covalent Michael adducts through the binding of electrophilic sites with the nucleophilic thiol groups of cysteine residues and directly binding targets. (A) Celastrol suppresses NF-κB activation by inhibiting IKKα and IKKβ activity and inhibiting IκBα phosphorylation to decrease degradation of IκBα. (B) Celastrol activates HSF1 to up regulate a wider set of potentially neuroprotective HSPs. Different from the existing N-terminal HSP90 inhibitor, celastrol covalently binds to HSP90 co-chaperone Cdc37 and p23 to disrupt the Cdc37-HSP90 or p23-HSP90 complex. (C) Celastrol directly binds to HMGB1 and inhibits the proinflammatory activity of disulfide isoform HMGB1. (D) Celastrol promotes mitochondrial ubiquitination and autophagy by covalently binding to Nur77 and inducing Nur77 interaction with TRAF2 to inhibit the classical IKK/NF-κB pathway. (E) Celastrol is a direct and selective CB2 agonist and triggers several CB2-mediated downstream signaling pathways to reduce inflammatory responses. (F) Celastrol directly binds and inhibits STAT3 tyrosine phosphorylation and nuclear translocation. (G) Celastrol accelerates the degradation of hnRNPA1 by directly binding with it and modulates hnRNPA1-IκBα-NF-κB-TNF-α pathway.
Paper: Neuroprotective Effects of Celastrol in Neurodegenerative Diseases-Unscramble Its Major Mechanisms of Action and Targets. Dandan Liu, et al. Aging Dis. 2022 Jun;13(3):815-836. PMC9116906, F2
Pathway figure: Neuroprotective Effects of Celastrol in Neurodegenerative Diseases-Unscramble Its Major Mechanisms of Action and Targets
